2-acetylphenothiazine
Mus musculus, Comparative Toxicogenomics Database, MeSH C584787

Interactions in context:
- 2-acetylphenothiazine inhibits the reaction [VAV2 protein affects the localization of CD38 protein] (PMID 23940720)
- 2-acetylphenothiazine inhibits the reaction [VAV2 protein results in increased abundance of Superoxides] (PMID 23940720)
